A human signalling or metabolic network element (an asterisk marks a variant)

Definition:
(NLRP3+PYCARD) -> CASP1 -> (IL1B,IL18,IL33)

Steps:
1) (NLRP3+PYCARD) activates CASP1.
2) CASP1 activates (IL1B,IL18,IL33).

Genes:
NLRP3; NLR family pyrin domain containing 3 (GeneID 114548)
PYCARD; PYD and CARD domain containing (GeneID 29108)
CASP1; caspase 1 (GeneID 834)
IL1B; interleukin 1 beta (GeneID 3553)
IL18; interleukin 18 (GeneID 3606)
IL33; interleukin 33 (GeneID 90865)

This network is NLRP3 inflammasome signaling pathway.
KEGG network element N00742, Homo sapiens
Type: Reference

Network maps:
NLR signaling (nt06521)
Influenza A virus (IAV) (nt06170)
Pathogenic Escherichia coli (nt06180)
Salmonella (nt06181)
Shigella (nt06182)
Yersinia (nt06183)

Pathways:
NOD-like receptor signaling pathway (hsa04621)

References:
Rathinam VA et al. Regulation of inflammasome signaling. Nat Immunol 13:333-42 (2012) doi:10.1038/ni.2237
Coll RC et al. Questions and controversies in innate immune research: what is the physiological role of NLRP3? Cell Death Discov 2:16019 (2016) doi:10.1038/cddiscovery.2016.19
